IMP biosynthesis via de novo pathway in Methanocorpusculum labreanum (strain ATCC 43576 / DSM 4855 / Z)

Class: Purine metabolism

Sub-pathway: N(1)-(5-phospho-D-ribosyl)glycinamide from 5-phospho-alpha-D-ribose 1-diphosphate
Step 2 of 2: Phosphoribosylamine--glycine ligase, gene purD (Mlab_0316), UniProt A2SQ86, EC 6.3.4.13
  5-phospho-beta-D-ribosylamine + glycine + ATP = N(1)-(5-phospho-beta-D-ribosyl)glycinamide + ADP + phosphate + H(+) [RHEA:17453]
  Cofactors: Mg(2+), Mn(2+)
  Evidence for the pathway: by sequence model
